Curated chemical-gene interactions, Comparative Toxicogenomics Database
Organism: Xenopus laevis

The compound results in decreased activity of protein:
- ALDH1A1 (PMID 16603817)
- GAPDH (PMID 12798935)

The compound binds to protein:
- XNF7.L (PMID 16529770)

Compound: Zinc (MeSH D015032)
